A mathematical model

Component interface
  values: C11 = 0 strain, C22 = 0 strain, C33 = 0 strain, C12 = 0 strain, C13 = 0 strain, C23 = 0 strain, c1 = 2 strain, c2 = 6 strain, Tdev11 = 0 stress, Tdev22 = 0 stress, Tdev33 = 0 stress, Tdev12 = 0 stress, Tdev13 = 0 stress, Tdev23 = 0 stress
Component equations
  I1 = C11 + C22 + C33
  I2 = C11 * C22 + C22 * C33 + C33 * C11 - C12 * C12 - C23 * C23 - C13 * C13
  I3 = C11 * C22 * C33 + 2 * C12 * C23 * C13 - C11 * C23 * C23 - C22 * C13 * C13 - C33 * C12 * C12
  J = sqrt(I3)
  negonethird = (-1) / 3
  a = J^negonethird
  b = (-2) * c2
  c = 2 * (c1 + I1 * c2)
  Tdev11 = a * (b * C11 + c)
  Tdev22 = a * (b * C22 + c)
  Tdev33 = a * (b * C33 + c)
  Tdev12 = a * b * C12
  Tdev13 = a * b * C13
  Tdev23 = a * b * C23

This is MooneyRivlin (CellML model, repository lorenzo-mechbau/cantilever_growth).

Publication: PMID pubmed_id

This is a CellML version of the Mooney-Rivlin constitutive material law, defining the relation between the eight independent strain components and the stress components. It is assumed that the strain components will be controlled externally by the application using this CellML model.
We'll use this component as the "interface" to the model, all other components are hidden via encapsulation in this component.
In this simple model we only have one component, which holds the six equations.